PRC2-Ezh1 (Non canonical PRC2 complex)
Signalling relations curated in SPIKE. Organism: Homo sapiens.
Contains EZH1 instead of EZH2

Published as: Mol Cell. 32: 491502.

Complex with members: EZH1, SUZ12, EED, RBBP4